Pathway: lipid IV(A) biosynthesis
Organism: Vibrio cholerae serotype O1 (strain M66-2)

Class: Glycolipid biosynthesis

Sub-pathway: lipid IV(A) from (3R)-3-hydroxytetradecanoyl-[acyl-carrier-protein] and UDP-N-acetyl-alpha-D-glucosamine
Step 1 of 6: Acyl-[acyl-carrier-protein]--UDP-N-acetylglucosamine O-acyltransferase, gene lpxA (VCM66_2171), UniProt C3LQ20, EC 2.3.1.129
  a (3R)-hydroxyacyl-[ACP] + UDP-N-acetyl-alpha-D-glucosamine = a UDP-3-O-[(3R)-3-hydroxyacyl]-N-acetyl-alpha-D-glucosamine + holo-[ACP] [RHEA:67812]
  Location: Cytoplasm
  Function: Involved in the biosynthesis of lipid A, a phosphorylated glycolipid that anchors the lipopolysaccharide to the outer membrane of the cell.
  Evidence for the pathway: by sequence model
Step 2 of 6: UDP-3-O-acyl-N-acetylglucosamine deacetylase, gene lpxC (VCM66_2319), UniProt C3LQU1, EC 3.5.1.108
  a UDP-3-O-[(3R)-3-hydroxyacyl]-N-acetyl-alpha-D-glucosamine + H2O = a UDP-3-O-[(3R)-3-hydroxyacyl]-alpha-D-glucosamine + acetate [RHEA:67816]
  Cofactors: Zn(2+)
  Evidence for the pathway: by sequence model
Step 4 of 6: UDP-2,3-diacylglucosamine hydrolase, gene lpxH (VCM66_1773), UniProt C3LNF3, EC 3.6.1.54
  UDP-2-N,3-O-bis[(3R)-3-hydroxytetradecanoyl]-alpha-D-glucosamine + H2O = 2-N,3-O-bis[(3R)-3-hydroxytetradecanoyl]-alpha-D-glucosaminyl 1-phosphate + UMP + 2 H(+) [RHEA:25213]
  Cofactors: Mn(2+)
  Location: Cell inner membrane; Peripheral membrane protein; Cytoplasmic side
  Function: Hydrolyzes the pyrophosphate bond of UDP-2,3-diacylglucosamine to yield 2,3-diacylglucosamine 1-phosphate (lipid X) and UMP by catalyzing the attack of water at the alpha-P atom. Involved in the biosynthesis of lipid A, a phosphorylated glycolipid that anchors the lipopolysaccharide to the outer membrane of the cell.
  Evidence for the pathway: by sequence model
